Type: protein
Organism: Homo sapiens

Curated causal relations that act on it:
ATM (Serine-protein kinase ATM) up-regulates the activity of [this protein] by phosphorylation at Ser33 (ASGDYKYsGRDSLIF), Ser27 (QEENLEAsGDYKYSG).
  Evidence (PMID 26337656; Homo sapiens, chronic lymphocytic leukemia cell; done): Ku70 phosphorylation occurs within minutes of genotoxic stress and involves DNA-PKcs and/or ATM kinase activities.By using specific vectors enabling the simultaneous shRNA-mediated inhibition of endogenous Ku70 and the expression of exogenous Ku70 resistant to shRNA (i.e. S27-S33-Ku70 and A27-A33-Ku70 expressing cells), we showed that phospho-Ku70 contributes to faster but error-prone DNA repair resulting in higher levels of chromosomal breaks.

PRKDC (DNA-dependent protein kinase catalytic subunit) up-regulates the activity of [this protein] by phosphorylation at Ser33 (ASGDYKYsGRDSLIF), Ser27 (QEENLEAsGDYKYSG).
  Evidence (PMID 26337656; Homo sapiens, chronic lymphocytic leukemia cell; done): Ku70 phosphorylation occurs within minutes of genotoxic stress and involves DNA-PKcs and/or ATM kinase activities.By using specific vectors enabling the simultaneous shRNA-mediated inhibition of endogenous Ku70 and the expression of exogenous Ku70 resistant to shRNA (i.e. S27-S33-Ku70 and A27-A33-Ku70 expressing cells), we showed that phospho-Ku70 contributes to faster but error-prone DNA repair resulting in higher levels of chromosomal breaks.

Regulated entity: XRCC6
Identifier: P12956
Protein name: DNA repair protein Ku70